ZNF684: innate immunity interactions
Curated in InnateDB. Organism: Homo sapiens.

APP physically associates with ZNF684 (physical association). protein array, PMID 21832049